Type: microRNA
Organism: Homo sapiens

Targets:
- [this microRNA] destabilizes ZEB1 by post transcriptional regulation. PMID 18376396
- [this microRNA] destabilizes ZEB2 by post transcriptional regulation. PMID 18376396

Regulator: hsa-miR-141-3p
Identifier: URS000003E1A9_9606